N-acetylneuraminate degradation in Haemophilus influenzae (strain 86-028NP)

Class: Amino-sugar metabolism

Sub-pathway: D-fructose 6-phosphate from N-acetylneuraminate
Step 2 of 5: N-acetylmannosamine kinase, gene nanK (NTHI0230), UniProt Q4QP43, EC 2.7.1.60
  an N-acyl-D-mannosamine + ATP = an N-acyl-D-mannosamine 6-phosphate + ADP + H(+) [RHEA:23832]
  Evidence for the pathway: by sequence model
Step 5 of 5: Glucosamine-6-phosphate deaminase, gene nagB (NTHI0227), UniProt Q4QP46, EC 3.5.99.6
  alpha-D-glucosamine 6-phosphate + H2O = beta-D-fructose 6-phosphate + NH4(+) [RHEA:12172]
  Regulation: Allosterically activated by N-acetylglucosamine 6-phosphate (GlcNAc6P).
  Function: Catalyzes the reversible isomerization-deamination of glucosamine 6-phosphate (GlcN6P) to form fructose 6-phosphate (Fru6P) and ammonium ion.
  Evidence for the pathway: by sequence model
